Pathway figure: Revisiting the chlorophyll biosynthesis pathway using genome scale metabolic model of Oryza sativa japonica
Paper: Revisiting the chlorophyll biosynthesis pathway using genome scale metabolic model of Oryza sativa japonica. Ankita Chatterjee, et al. Sci Rep. 2015;5:14975. PMC4595741, F2

Caption: (a) Direct interlink was found between GOGAT and Mal-2OG transporter. 8.5 unit of 2OG always entered into the chloroplast by the Mal2OG transporter and same unit of 2OG is consumed in GOGAT. The flux through GOGAT is also 8.5 throughout. Flux values marked in blue are the ones that were found to be same throughout the simulation under Rubisco carboxylase activity. When the flux through the chloroplastic ammonia transporter (ex_ammonia_tx) was set to zero (flux values marked in black under this condition) then 4.0 unit of flux passed through the cytosolic ammonia transporter (NH3_tx), chloroplastic Glu-Gln shuttle and the cytosolic GS. Further, when the flux through the chloroplastic ammonia transporter was increased by 1.0 unit (flux values marked in orange under this condition) consequently the flux through cytosolic ammonia transporter, chloroplastic Glu-Gln shuttle and the cytosolic GS decreased by 1.0 unit. The increase in the chloroplastic ammonia by 1.0 unit also increased the flux through the GS2 by 1.0 unit. The results indicated that the activity of chloroplastic Glu-Gln transporter and source of chloroplastic ammonia was coupled. (b) As the activity of the chlroplastic ammonia transporter was increased the flux through the NH3_tx, cytosolic GS and chloroplastic Glu-Gln shuttle decreased. Thus, when chloroplastic ammonia transporter was fixed at 4.0 unit (flux values marked in pink under this condition) the NH3_tx, Glu-Gln transporter and cytosolic GS carried zero flux. The total chloroplastic ammonia in this case was 8.5 unit and was consumed in the GS2. Metabolites. Gln, glutamine; Glu, glutamate; Mal, malate; OAA, oxaloacetate; CIT, citrate; 2OG, Oxoglutarate, Gly, glycine; Ser, serine; Pyr, pyruvate. Enzymes. GDC, glycine decarboxylase; SHMT, serine hydroxylmethyltransferase; MDH, malate dehydrogenase; GOX, glycolate oxidase; CAT, catalase.
